# KDM3A
Type: protein
Organism: Homo sapiens
Identifier: Q9Y4C1
Protein name: Lysine-specific demethylase 3A

Targets:
KDM3A up-regulates the activity of H3-2 by demethylation at Lys10. PMID 16603237
KDM3A up-regulates the activity of H3-3A by demethylation at Lys10. PMID 16603237
KDM3A up-regulates the activity of H3-4 by demethylation at Lys10. PMID 16603237
KDM3A up-regulates the activity of H3-5 by demethylation at Lys10. PMID 16603237
KDM3A up-regulates the activity of H3C15 by demethylation at Lys10. PMID 16603237